Organism: Nostoc punctiforme (strain ATCC 29133 / PCC 73102)

Sub-pathway: 1-deoxy-D-xylulose 5-phosphate from D-glyceraldehyde 3-phosphate and pyruvate
Step 1 of 1: 1-deoxy-D-xylulose-5-phosphate synthase, gene dxs (Npun_F5466), UniProt B2J5P1, EC 2.2.1.7
  D-glyceraldehyde 3-phosphate + pyruvate + H(+) = 1-deoxy-D-xylulose 5-phosphate + CO2 [RHEA:12605]
  Cofactors: Mg(2+), thiamine diphosphate
  Evidence for the pathway: by sequence model

Pathway: 1-deoxy-D-xylulose 5-phosphate biosynthesis (metabolic intermediate biosynthesis) in Nostoc punctiforme (strain ATCC 29133 / PCC 73102).
